Cytosolic DNA sensing and pathway activation
Immune Response to Herpes Simplex Virus Infection and Vaccine Development. Anthony C. Ike, et al. Vaccines (Basel). 2020 Jun;8(2):302. PMC7350219, F1

Cytosolic DNA sensing and pathway activation. HSV UL41 endoribonuclease breaks down. cGAS mRNA inhibits it by reaching a threshold required to activate cGAMP production. HSV ICP 27 protein inhibits TBK1 kinase by phosphorylating oligomerized STING, meaning that TRAF6 will not be recruited, subsequently inhibiting NF-κB activation. Additionally, HSV ICP 27 inhibits IRF3 in an alternative pathway that activates NF-κB. UL42 and HSV-1 γ34.5 protein inhibits the translocation of p50 and p65 subunits of NF-κB by inhibiting the transcription of genes involved in inflammatory response. UL41: Virion host shutoff (Vhs); cGAMP: Cyclic guanosine monophosphate (GMP), Adenosine monophosphate (AMP); cGAS mRNA: Cyclic GAMP synthase messenger ribonucleic acid; ICP: Infected cell protein; TBK1: TANK-binding kinase 1; STING: Stimulator of interferon genes; NF-kB: Nuclear factor kappa B; IRF: Interferon regulatory factor 3.

Automatic matches of the figure's words to Homo sapiens gene names (unchecked): CGAS, IRF3, TBK1, TRAF6
